OAS3 (Homo sapiens): relations recorded in HumanCyc
Pathway Commons derived these pairs by rule from the database's reactions. Any PMIDs belong to those reactions, and may not test the pair.

OAS3 catalyses a step that follows the step catalysed by ATP5F1A [PMID 3350819, 9880533, 12110673]; ATP5F1B [PMID 3350819, 9880533, 12110673]; ATP5F1C [PMID 3350819, 9880533, 12110673]; ATP5F1D [PMID 3350819, 9880533, 12110673]; ATP5F1E [PMID 3350819, 9880533, 12110673]; ATP5MC1 [PMID 3350819, 9880533, 12110673]; ATP5MC2 [PMID 3350819, 9880533, 12110673]; ATP5MC3 [PMID 3350819, 9880533, 12110673]; ATP5ME [PMID 3350819, 9880533, 12110673]; ATP5MF [PMID 3350819, 9880533, 12110673]; ATP5MG [PMID 3350819, 9880533, 12110673]; ATP5PB [PMID 3350819, 9880533, 12110673]; ATP5PD [PMID 3350819, 9880533, 12110673]; ATP5PF [PMID 3350819, 9880533, 12110673]; ATP5PO [PMID 3350819, 9880533, 12110673]; ATP6V0A1 [PMID 3350819, 9572882, 9880533, 9916796, 10888887, 18157129 and 2 more]; ATP6V0B [PMID 3350819, 9572882, 9880533, 9916796, 10888887, 18157129 and 2 more]; ATP6V0C [PMID 3350819, 9572882, 9880533, 9916796, 10888887, 18157129 and 2 more]; ATP6V0D1 [PMID 3350819, 9572882, 9880533, 9916796, 10888887, 18157129 and 2 more]; ATP6V0E1 [PMID 3350819, 9572882, 9880533, 9916796, 10888887, 18157129 and 2 more]; ATP6V1A [PMID 3350819, 9572882, 9880533, 9916796, 10888887, 18157129 and 2 more]; ATP6V1B2 [PMID 3350819, 9572882, 9880533, 9916796, 10888887, 18157129 and 2 more]; ATP6V1C1 [PMID 3350819, 9572882, 9880533, 9916796, 10888887, 18157129 and 2 more]; ATP6V1D [PMID 3350819, 9572882, 9880533, 9916796, 10888887, 18157129 and 2 more]; ATP6V1E1 [PMID 3350819, 9572882, 9880533, 9916796, 10888887, 18157129 and 2 more].
OAS3 catalyses a step that follows the step catalysed by ATP6V1F [PMID 3350819, 9572882, 9880533, 9916796, 10888887, 18157129 and 2 more]; ATP6V1G1 [PMID 3350819, 9572882, 9880533, 9916796, 10888887, 18157129 and 2 more]; ATP6V1H [PMID 3350819, 9572882, 9880533, 9916796, 10888887, 18157129 and 2 more]; ATPAF1 [PMID 3350819, 9880533, 12110673]; ATPAF2 [PMID 3350819, 9880533, 12110673]; MT-ATP6 [PMID 3350819, 9880533, 12110673]; MT-ATP8 [PMID 3350819, 9880533, 12110673]; NUDT10 [PMID 3350819, 9880533, 12121577]; NUDT11 [PMID 3350819, 9880533, 12121577]; NUDT5 [PMID 3350819, 9880533, 27257257]; PKLR [PMID 1896471, 2040271, 3126495, 3350819, 9880533, 10464285 and 14 more]; PKM [PMID 1854723, 1896471, 2040271, 3126495, 3350819, 9880533 and 15 more]; VDAC1 [PMID 3350819, 9880533]; VDAC2 [PMID 3350819, 9880533]; VDAC3 [PMID 3350819, 9880533]; VPS9D1 [PMID 3350819, 9880533, 12110673].
OAS3 controls consumption of ATP(4-) [PMID 3350819, 9880533, 10464285, 11986302, 17804500, 23319625 and 6 more].
OAS3 controls production of pppA2'p5'A2'p5'A [PMID 3350819, 9880533].